Catechin (part 1 of 5)
Homo sapiens, Comparative Toxicogenomics Database, MeSH D002392

Catechin results in decreased expression of mRNA:
- ARHGAP4, BRCC3, CLP1, DEK, FLT3LG, HSPD1, IL2RA, IL32, IRF4, LYN, MAP2K1, MIF, NPM1, RAC1, SF1, STAT1, TK1, TNFRSF8, TOP1, TOP2A, XCR1 (PMID 15465739)
- AKT1, EGFR, HRAS, HSP90AA1, VEGFA (PMID 39009138)
- BCL2, FOS, JUN, MDM2, RELA (PMID 23706674)
- MIR122, MIR33A (PMID 24165878)
- NCF1 (PMID 19450372)
- PTGS2 (PMID 10920275)
- SERPINE1 (PMID 17379280)

Catechin results in increased expression of mRNA:
- ANXA2, ATF4, BTG1, CD19, CD81, CD9, CEBPG, EWSR1, FTH1, GRN, HCFC1, HOXD3, ICAM1, IL10, ITGAL, MAP2K1, NOTCH1, PRRC2A, RPL6, SLC20A1, STAT5B, STAT6, TCF7, ZNF593 (PMID 15465739)
- BAX, CASP3, CASP7, CASP9, TP53 (PMID 23706674)
- PLAT, PLAU (PMID 11236827)

Catechin results in increased expression of protein:
- BAX, CASP3, TP53 (PMID 23706674)
- HMOX1, NFE2L2 (PMID 16799064)
- PLAT, PLAU (PMID 11236827)
- FAS (PMID 20206613)
- NR1I2 (PMID 29933105)
- SP1 (PMID 28768059)

Catechin results in decreased activity of protein:
- UGT1A1, UGT1A10, UGT1A6, UGT1A7, UGT1A8, UGT2B15, UGT2B4, UGT2B7 (PMID 35868516)
- DNMT1 (PMID 16037419)

Catechin results in decreased expression of protein:
- BCL2, JUN, RELA (PMID 23706674)
- MAP2K1, STAT1, TOP1 (PMID 15465739)
- ABCG2 (PMID 17077187)

Catechin analog results in decreased phosphorylation of protein:
- AKT1, MAPK1, MAPK3 (PMID 16413414)

Catechin analog results in increased activity of protein:
- CAT, SOD2 (PMID 26187476)
- CASP3 (PMID 16413414)

Catechin results in increased activity of protein:
- CASP3, CASP8, CASP9 (PMID 20206613)

Catechin results in increased phosphorylation of protein:
- MAPK1, MAPK3 (PMID 17379280)
- PTK2 (PMID 16038899)

Catechin results in decreased phosphorylation of protein:
- AKT1 (PMID 39009138)

Catechin analog results in decreased expression of protein:
- CCND1 (PMID 16413414)

Catechin affects the localization of protein:
- CYCS (PMID 20206613)

Catechin results in decreased metabolism of promoter:
- RARB (PMID 16037419)

Interactions in context:
- [Catechin co-treated with Grape Seed Proanthocyanidins] results in decreased expression of A1CF mRNA (PMID 24763279)
- [Catechin co-treated with Grape Seed Proanthocyanidins] results in increased expression of ABCB11 mRNA (PMID 24763279)
- [Catechin co-treated with Grape Seed Proanthocyanidins] results in decreased expression of ABCD3 mRNA (PMID 24763279)
- [Catechin co-treated with Grape Seed Proanthocyanidins] results in increased expression of ACAP3 mRNA (PMID 24763279)
- [Catechin co-treated with Grape Seed Proanthocyanidins] results in decreased expression of ACKR5 mRNA (PMID 24763279)
- [Catechin co-treated with Grape Seed Proanthocyanidins] results in increased expression of ACOT1 mRNA (PMID 24763279)
- [Catechin co-treated with Grape Seed Proanthocyanidins] results in decreased expression of ACSM4 mRNA (PMID 24763279)
- [Catechin co-treated with Grape Seed Proanthocyanidins] results in increased expression of ADAD2 mRNA (PMID 24763279)
- [Catechin co-treated with Grape Seed Proanthocyanidins] results in decreased expression of ADGRB2 mRNA (PMID 24763279)
- [Catechin co-treated with Grape Seed Proanthocyanidins] results in increased expression of ADIPOR2 mRNA (PMID 24763279)
- [Catechin co-treated with Grape Seed Proanthocyanidins] results in increased expression of ADNP2 mRNA (PMID 24763279)
- [Catechin co-treated with Grape Seed Proanthocyanidins] results in increased expression of AGO1 mRNA (PMID 24763279)
- [Catechin co-treated with Grape Seed Proanthocyanidins] results in increased expression of AGO4 mRNA (PMID 24763279)
- [Quercetin co-treated with Catechin] inhibits the reaction [AGT protein affects the localization of NCF1 protein] (PMID 22295890)
- [Catechin co-treated with Grape Seed Proanthocyanidins] results in decreased expression of AJAP1 mRNA (PMID 24763279)
- [Catechin co-treated with Grape Seed Proanthocyanidins] results in decreased expression of AKAP12 mRNA (PMID 24763279)
- Catechin inhibits the reaction [Cadmium results in increased phosphorylation of AKT1 protein] (PMID 29993192)
- [Catechin co-treated with Grape Seed Proanthocyanidins] results in decreased expression of ALDH3A2 mRNA (PMID 24763279)
- [Catechin co-treated with Grape Seed Proanthocyanidins] results in decreased expression of ALPK3 mRNA (PMID 24763279)
- [Catechin co-treated with Grape Seed Proanthocyanidins] results in increased expression of ALS2 mRNA (PMID 24763279)
- [Catechin co-treated with Grape Seed Proanthocyanidins] results in decreased expression of ALX1 mRNA (PMID 24763279)
- [Catechin co-treated with Grape Seed Proanthocyanidins] results in decreased expression of AMBP mRNA (PMID 24763279)
- [Catechin co-treated with Grape Seed Proanthocyanidins] results in increased expression of AMMECR1 mRNA (PMID 24763279)
- [Catechin co-treated with Grape Seed Proanthocyanidins] results in decreased expression of AMPD2 mRNA (PMID 24763279)
- [Catechin co-treated with Grape Seed Proanthocyanidins] results in increased expression of AMZ2P1 mRNA (PMID 24763279)
- [Catechin co-treated with Grape Seed Proanthocyanidins] results in decreased expression of ANAPC1 mRNA (PMID 24763279)
- [Catechin co-treated with Grape Seed Proanthocyanidins] results in decreased expression of ANGPTL2 mRNA (PMID 24763279)
- [Catechin co-treated with Grape Seed Proanthocyanidins] results in decreased expression of ANKRD20A20P mRNA (PMID 24763279)
- [Catechin co-treated with Grape Seed Proanthocyanidins] results in increased expression of ANKRD39 mRNA (PMID 24763279)
- [Catechin co-treated with Grape Seed Proanthocyanidins] results in decreased expression of ANXA13 mRNA (PMID 24763279)
- [Catechin co-treated with Grape Seed Proanthocyanidins] results in decreased expression of ANXA2R mRNA (PMID 24763279)
- [Catechin co-treated with Grape Seed Proanthocyanidins] results in increased expression of ANXA7 mRNA (PMID 24763279)
- [Catechin co-treated with Grape Seed Proanthocyanidins] results in increased expression of AOX2P mRNA (PMID 24763279)
- [Catechin co-treated with Grape Seed Proanthocyanidins] results in increased expression of AP3S1 mRNA (PMID 24763279)
- [Catechin co-treated with Grape Seed Proanthocyanidins] results in increased expression of APH1A mRNA (PMID 24763279)
- [Catechin co-treated with Grape Seed Proanthocyanidins] results in increased expression of APLN mRNA (PMID 24763279)
- [Catechin co-treated with Grape Seed Proanthocyanidins] results in decreased expression of APOB mRNA (PMID 24763279)
- [Catechin co-treated with Grape Seed Proanthocyanidins] results in increased expression of AQP3 mRNA (PMID 24763279)
- [[procyanidin B1 co-treated with procyanidin B3] co-treated with Catechin] results in increased expression of AQP3 mRNA (PMID 33294640)
- [Catechin co-treated with Grape Seed Proanthocyanidins] results in increased expression of ARFGEF3 mRNA (PMID 24763279)
- [Catechin co-treated with Grape Seed Proanthocyanidins] results in decreased expression of ARGLU1 mRNA (PMID 24763279)
- [Catechin co-treated with Grape Seed Proanthocyanidins] results in decreased expression of ARHGAP12 mRNA (PMID 24763279)
- [Catechin co-treated with Grape Seed Proanthocyanidins] results in decreased expression of ARMC10 mRNA (PMID 24763279)
- [Catechin co-treated with Grape Seed Proanthocyanidins] results in decreased expression of ARMS2 mRNA (PMID 24763279)
- [Catechin co-treated with Grape Seed Proanthocyanidins] results in decreased expression of ARPIN mRNA (PMID 24763279)
- [Catechin co-treated with Grape Seed Proanthocyanidins] results in decreased expression of ARSK mRNA (PMID 24763279)
- [Catechin co-treated with Grape Seed Proanthocyanidins] results in decreased expression of ASAP3 mRNA (PMID 24763279)
- [Catechin co-treated with Grape Seed Proanthocyanidins] results in decreased expression of ASXL2 mRNA (PMID 24763279)
- [Catechin co-treated with Grape Seed Proanthocyanidins] results in increased expression of ATF6 mRNA (PMID 24763279)
- Catechin inhibits the reaction [[4-(N-methyl-N-nitrosamino)-1-(3-pyridyl)-1-butanone co-treated with Benzo(a)pyrene] results in increased expression of ATM mRNA] (PMID 21882252)
- [Catechin co-treated with Grape Seed Proanthocyanidins] results in decreased expression of ATP13A1 mRNA (PMID 24763279)
- [Catechin co-treated with Grape Seed Proanthocyanidins] results in increased expression of ATP2B3 mRNA (PMID 24763279)
- [Catechin co-treated with Grape Seed Proanthocyanidins] results in decreased expression of ATP5MC3 mRNA (PMID 24763279)
- [Catechin co-treated with Grape Seed Proanthocyanidins] results in increased expression of ATP5ME mRNA (PMID 24763279)
- [Catechin co-treated with Grape Seed Proanthocyanidins] results in decreased expression of ATP6AP1L mRNA (PMID 24763279)
- [Catechin co-treated with Grape Seed Proanthocyanidins] results in increased expression of ATPAF1 mRNA (PMID 24763279)
- [Catechin co-treated with Grape Seed Proanthocyanidins] results in decreased expression of AVIL mRNA (PMID 24763279)
- [Catechin co-treated with Grape Seed Proanthocyanidins] results in decreased expression of B3GALT2 mRNA (PMID 24763279)
- Catechin inhibits the reaction [[4-(N-methyl-N-nitrosamino)-1-(3-pyridyl)-1-butanone co-treated with Benzo(a)pyrene] results in increased expression of B4GALT1 mRNA] (PMID 21882252)
- [Catechin co-treated with Grape Seed Proanthocyanidins] results in decreased expression of BAG1 mRNA (PMID 24763279)
- [Catechin co-treated with Grape Seed Proanthocyanidins] results in decreased expression of BAIAP2-DT mRNA (PMID 24763279)
- [Catechin co-treated with Grape Seed Proanthocyanidins] results in decreased expression of BARD1 mRNA (PMID 24763279)
- Catechin inhibits the reaction [[4-(N-methyl-N-nitrosamino)-1-(3-pyridyl)-1-butanone co-treated with Benzo(a)pyrene] results in increased expression of BARHL1 mRNA] (PMID 21882252)
- Catechin inhibits the reaction [[4-(N-methyl-N-nitrosamino)-1-(3-pyridyl)-1-butanone co-treated with Benzo(a)pyrene] results in increased expression of BAX mRNA] (PMID 21882252)
- [Catechin co-treated with Grape Seed Proanthocyanidins] results in increased expression of BAZ1A mRNA (PMID 24763279)
- [Catechin co-treated with Grape Seed Proanthocyanidins] results in increased expression of BCAS2 mRNA (PMID 24763279)
- Catechin inhibits the reaction [Glucose results in increased degradation of and results in decreased expression of BCL2 protein] (PMID 19557821)
- [Catechin co-treated with Grape Seed Proanthocyanidins] results in increased expression of BDNF-AS mRNA (PMID 24763279)
- [Catechin co-treated with Grape Seed Proanthocyanidins] results in decreased expression of BHLHE22 mRNA (PMID 24763279)
- Catechin results in increased cleavage of and results in increased activity of BID protein (PMID 20206613)
- [Catechin co-treated with Grape Seed Proanthocyanidins] results in increased expression of BLTP3B mRNA (PMID 24763279)
- Catechin inhibits the reaction [[4-(N-methyl-N-nitrosamino)-1-(3-pyridyl)-1-butanone co-treated with Benzo(a)pyrene] results in increased expression of BOLA3 mRNA] (PMID 21882252)
- [Catechin co-treated with Grape Seed Proanthocyanidins] results in decreased expression of BRF1 mRNA (PMID 24763279)
- [Catechin co-treated with Grape Seed Proanthocyanidins] results in increased expression of BRWD1 mRNA (PMID 24763279)
- [Catechin co-treated with Grape Seed Proanthocyanidins] results in decreased expression of BSDC1 mRNA (PMID 24763279)
- [Catechin co-treated with Grape Seed Proanthocyanidins] results in decreased expression of BTBD8 mRNA (PMID 24763279)
- [Catechin co-treated with Grape Seed Proanthocyanidins] results in decreased expression of BTN3A1 mRNA (PMID 24763279)
- [Catechin co-treated with Grape Seed Proanthocyanidins] results in decreased expression of BZW2 mRNA (PMID 24763279)
- [Catechin co-treated with Grape Seed Proanthocyanidins] results in decreased expression of C11ORF16 mRNA (PMID 24763279)
- [Catechin co-treated with Grape Seed Proanthocyanidins] results in decreased expression of C16ORF46 mRNA (PMID 24763279)
- [Catechin co-treated with Grape Seed Proanthocyanidins] results in increased expression of C1QTNF1 mRNA (PMID 24763279)
- [Catechin co-treated with Grape Seed Proanthocyanidins] results in increased expression of C22ORF39 mRNA (PMID 24763279)
- [Catechin co-treated with Grape Seed Proanthocyanidins] results in decreased expression of C2CD2L mRNA (PMID 24763279)
- [Catechin co-treated with Grape Seed Proanthocyanidins] results in increased expression of C2ORF69 mRNA (PMID 24763279)
- [Catechin co-treated with Grape Seed Proanthocyanidins] results in increased expression of C3 mRNA (PMID 24763279)
- [Catechin co-treated with Grape Seed Proanthocyanidins] results in increased expression of C3ORF22 mRNA (PMID 24763279)
- [Catechin co-treated with Grape Seed Proanthocyanidins] results in increased expression of C4ORF46 mRNA (PMID 24763279)
- [Catechin co-treated with Grape Seed Proanthocyanidins] results in increased expression of C8ORF58 mRNA (PMID 24763279)
- [Catechin co-treated with Grape Seed Proanthocyanidins] results in decreased expression of C8ORF82 mRNA (PMID 24763279)
- [Catechin co-treated with Grape Seed Proanthocyanidins] results in decreased expression of CADM4 mRNA (PMID 24763279)
- [Catechin co-treated with Grape Seed Proanthocyanidins] results in decreased expression of CALN1 mRNA (PMID 24763279)
- [Catechin co-treated with Grape Seed Proanthocyanidins] results in increased expression of CAPZA1 mRNA (PMID 24763279)
- [Catechin co-treated with Grape Seed Proanthocyanidins] results in decreased expression of CARD11 mRNA (PMID 24763279)
- [Catechin co-treated with Grape Seed Proanthocyanidins] results in decreased expression of CARMIL2 mRNA (PMID 24763279)
- [Catechin co-treated with Grape Seed Proanthocyanidins] results in increased expression of CASC15 mRNA (PMID 24763279)
- [Catechin co-treated with Grape Seed Proanthocyanidins] results in decreased expression of CASP10 mRNA (PMID 24763279)
- [Catechin co-treated with Grape Seed Proanthocyanidins] results in increased expression of CASP2 mRNA (PMID 24763279)
- Catechin inhibits the reaction [catechol results in increased activity of CASP3 protein] (PMID 20347921)
- Catechin inhibits the reaction [catechol results in increased activity of CASP7 protein] (PMID 20347921)
- [Catechin co-treated with Grape Seed Proanthocyanidins] results in increased expression of CBX1 mRNA (PMID 24763279)
- [Catechin co-treated with Grape Seed Proanthocyanidins] results in decreased expression of CCDC102B mRNA (PMID 24763279)
- [Catechin co-treated with Grape Seed Proanthocyanidins] results in decreased expression of CCDC107 mRNA (PMID 24763279)
- [Catechin co-treated with Grape Seed Proanthocyanidins] results in increased expression of CCDC138 mRNA (PMID 24763279)
- [Catechin co-treated with Grape Seed Proanthocyanidins] results in decreased expression of CCDC142 mRNA (PMID 24763279)
- [Catechin co-treated with Grape Seed Proanthocyanidins] results in increased expression of CCDC144A mRNA (PMID 24763279)
- [Catechin co-treated with Grape Seed Proanthocyanidins] results in increased expression of CCDC6 mRNA (PMID 24763279)
- [Catechin co-treated with Grape Seed Proanthocyanidins] results in decreased expression of CCDC7 mRNA (PMID 24763279)
- Catechin inhibits the reaction [S100B protein results in increased expression of CCL2 mRNA] (PMID 17103373)
- [Oxygen deficiency co-treated with Catechin] results in increased expression of CCL5 mRNA (PMID 35883890)
- [Catechin co-treated with Grape Seed Proanthocyanidins] results in increased expression of CCN2 mRNA (PMID 24763279)
- [Catechin co-treated with Grape Seed Proanthocyanidins] results in decreased expression of CCNA1 mRNA (PMID 24763279)
- [Catechin co-treated with Grape Seed Proanthocyanidins] results in increased expression of CCNB1 mRNA (PMID 24763279)
- [Catechin co-treated with Grape Seed Proanthocyanidins] results in decreased expression of CCNE2 mRNA (PMID 24763279)
- [Catechin co-treated with Grape Seed Proanthocyanidins] results in decreased expression of CCNH mRNA (PMID 24763279)
- [Catechin co-treated with Grape Seed Proanthocyanidins] results in increased expression of CD19 mRNA (PMID 24763279)
- [Catechin co-treated with Grape Seed Proanthocyanidins] results in decreased expression of CD244 mRNA (PMID 24763279)
- [Catechin co-treated with Grape Seed Proanthocyanidins] results in increased expression of CD58 mRNA (PMID 24763279)
- [Catechin co-treated with Grape Seed Proanthocyanidins] results in increased expression of CD99L2 mRNA (PMID 24763279)
- [Catechin co-treated with Grape Seed Proanthocyanidins] results in decreased expression of CDC20B mRNA (PMID 24763279)
- [Catechin co-treated with Grape Seed Proanthocyanidins] results in increased expression of CDC42 mRNA (PMID 24763279)
- [Catechin co-treated with Grape Seed Proanthocyanidins] results in decreased expression of CDX4 mRNA (PMID 24763279)
- [Catechin co-treated with Grape Seed Proanthocyanidins] results in increased expression of CELA3A mRNA (PMID 24763279)
- [Catechin co-treated with Grape Seed Proanthocyanidins] results in decreased expression of CFAP141 mRNA (PMID 24763279)
- [Catechin co-treated with Grape Seed Proanthocyanidins] results in decreased expression of CFAP47 mRNA (PMID 24763279)
- [Catechin co-treated with Grape Seed Proanthocyanidins] results in decreased expression of CFAP65 mRNA (PMID 24763279)
- [Catechin co-treated with Grape Seed Proanthocyanidins] results in increased expression of CFAP97D1 mRNA (PMID 24763279)
- [Catechin co-treated with Grape Seed Proanthocyanidins] results in decreased expression of CHKB mRNA (PMID 24763279)
- [Catechin co-treated with Grape Seed Proanthocyanidins] results in increased expression of CHRD mRNA (PMID 24763279)
- [Catechin co-treated with Grape Seed Proanthocyanidins] results in increased expression of CHRNE mRNA (PMID 24763279)
- [Catechin co-treated with Grape Seed Proanthocyanidins] results in decreased expression of CHST10 mRNA (PMID 24763279)
- [Catechin co-treated with Grape Seed Proanthocyanidins] results in increased expression of CLCNKB mRNA (PMID 24763279)
- [Catechin co-treated with Grape Seed Proanthocyanidins] results in increased expression of CLDN16 mRNA (PMID 24763279)
- [Catechin co-treated with Grape Seed Proanthocyanidins] results in decreased expression of CLDN22 mRNA (PMID 24763279)
- [Catechin co-treated with Grape Seed Proanthocyanidins] results in decreased expression of CLEC12A mRNA (PMID 24763279)
- [Catechin co-treated with Grape Seed Proanthocyanidins] results in increased expression of CLEC4E mRNA (PMID 24763279)
- [Catechin co-treated with Grape Seed Proanthocyanidins] results in increased expression of CLIP4 mRNA (PMID 24763279)
- [Catechin co-treated with Grape Seed Proanthocyanidins] results in decreased expression of CLUHP3 mRNA (PMID 24763279)
- [Catechin co-treated with Grape Seed Proanthocyanidins] results in decreased expression of CNBD1 mRNA (PMID 24763279)
- [Catechin co-treated with Grape Seed Proanthocyanidins] results in decreased expression of CNKSR2 mRNA (PMID 24763279)
- [Catechin co-treated with Grape Seed Proanthocyanidins] results in decreased expression of CNNM2 mRNA (PMID 24763279)
- [Catechin co-treated with Grape Seed Proanthocyanidins] results in decreased expression of CNPY2 mRNA (PMID 24763279)
- [Catechin co-treated with Grape Seed Proanthocyanidins] results in decreased expression of COL25A1-DT mRNA (PMID 24763279)
- [Catechin co-treated with Grape Seed Proanthocyanidins] results in increased expression of COLCA1 mRNA (PMID 24763279)
- [Catechin co-treated with Grape Seed Proanthocyanidins] results in decreased expression of COMMD4 mRNA (PMID 24763279)
- [Catechin co-treated with Grape Seed Proanthocyanidins] results in decreased expression of COMTD1 mRNA (PMID 24763279)
- Catechin inhibits the reaction [[4-(N-methyl-N-nitrosamino)-1-(3-pyridyl)-1-butanone co-treated with Benzo(a)pyrene] results in increased expression of COX17 mRNA] (PMID 21882252)
- [Catechin co-treated with Grape Seed Proanthocyanidins] results in increased expression of COX4I1 mRNA (PMID 24763279)
- [Catechin co-treated with Grape Seed Proanthocyanidins] results in increased expression of COXFA4L3 mRNA (PMID 24763279)
- [Catechin co-treated with Grape Seed Proanthocyanidins] results in increased expression of CRHR1 mRNA (PMID 24763279)
- [Catechin co-treated with Grape Seed Proanthocyanidins] results in decreased expression of CROCCP2 mRNA (PMID 24763279)
- [Catechin co-treated with Grape Seed Proanthocyanidins] results in decreased expression of CRYZL1 mRNA (PMID 24763279)
- [Catechin co-treated with Grape Seed Proanthocyanidins] results in decreased expression of CSHL1 mRNA (PMID 24763279)
- [Catechin co-treated with Grape Seed Proanthocyanidins] results in decreased expression of CSMD2 mRNA (PMID 24763279)
- [Catechin co-treated with Grape Seed Proanthocyanidins] results in increased expression of CSTPP1 mRNA (PMID 24763279)
- [Catechin co-treated with Grape Seed Proanthocyanidins] results in decreased expression of CTAGE4 mRNA (PMID 24763279)
- [Catechin co-treated with Grape Seed Proanthocyanidins] results in decreased expression of CTNNAL1 mRNA (PMID 24763279)
- [Catechin co-treated with Grape Seed Proanthocyanidins] results in increased expression of CTNND2 mRNA (PMID 24763279)
- Catechin inhibits the reaction [S100B protein results in increased expression of CXCL10 mRNA] (PMID 17103373)
- [Catechin co-treated with Grape Seed Proanthocyanidins] results in decreased expression of CXCL12 mRNA (PMID 24763279)
- [Catechin co-treated with tert-Butylhydroperoxide co-treated with Hydrocortisone] results in decreased secretion of CXCL8 protein (PMID 29935159)
- [Catechin co-treated with Grape Seed Proanthocyanidins] results in decreased expression of CYB561D1 mRNA (PMID 24763279)
- [Catechin co-treated with Grape Seed Proanthocyanidins] results in decreased expression of CYB561D2 mRNA (PMID 24763279)
- [Oxygen deficiency co-treated with Catechin] results in decreased expression of CYBB mRNA (PMID 35883890)
- Catechin inhibits the reaction [Tetrachlorodibenzodioxin results in increased expression of CYP1A1 mRNA] (PMID 14558788)
- [Catechin co-treated with Grape Seed Proanthocyanidins] results in decreased expression of CYP2E1 mRNA (PMID 24763279)
- Catechin inhibits the reaction [Ethanol results in increased expression of CYP2E1] (PMID 21352821)
- [Catechin co-treated with Grape Seed Proanthocyanidins] results in decreased expression of CYP2R1 mRNA (PMID 24763279)
- [Catechin co-treated with Grape Seed Proanthocyanidins] results in increased expression of CYP4F30P mRNA (PMID 24763279)
- [Catechin co-treated with Grape Seed Proanthocyanidins] results in decreased expression of DAP3 mRNA (PMID 24763279)
- [Catechin co-treated with Grape Seed Proanthocyanidins] results in increased expression of DAZAP2 mRNA (PMID 24763279)
- [Catechin co-treated with Grape Seed Proanthocyanidins] results in decreased expression of DCHS2 mRNA (PMID 24763279)
- [Catechin co-treated with Grape Seed Proanthocyanidins] results in decreased expression of DDOST mRNA (PMID 24763279)
- [Catechin co-treated with Grape Seed Proanthocyanidins] results in increased expression of DDX20 mRNA (PMID 24763279)
- [Catechin co-treated with Grape Seed Proanthocyanidins] results in increased expression of DEDD mRNA (PMID 24763279)
- [Catechin co-treated with Grape Seed Proanthocyanidins] results in increased expression of DEFA10P mRNA (PMID 24763279)
- [Catechin co-treated with Grape Seed Proanthocyanidins] results in decreased expression of DEFB113 mRNA (PMID 24763279)
- [Catechin co-treated with Grape Seed Proanthocyanidins] results in decreased expression of DELE1 mRNA (PMID 24763279)
- [Catechin co-treated with Grape Seed Proanthocyanidins] results in increased expression of DENND2C mRNA (PMID 24763279)
- [Catechin co-treated with Grape Seed Proanthocyanidins] results in decreased expression of DENND5B mRNA (PMID 24763279)
- [Catechin co-treated with Grape Seed Proanthocyanidins] results in increased expression of DHCR7 mRNA (PMID 24763279)
- [Catechin co-treated with Grape Seed Proanthocyanidins] results in increased expression of DIO3 mRNA (PMID 24763279)
- [Catechin co-treated with Grape Seed Proanthocyanidins] results in decreased expression of DIPK1A mRNA (PMID 24763279)
- [Catechin co-treated with Grape Seed Proanthocyanidins] results in increased expression of DIRAS1 mRNA (PMID 24763279)
